Relations of Homo sapiens MFSD14CP in Comparative Toxicogenomics Database, through Pathway Commons

MFSD14CP is affected by 2,3,7,8-tetrachlorodibenzodioxine [PMID 29704546]; Lactic Acid [PMID 30851411]; acrylamide [PMID 32763439]; bisphenol A [PMID 31601247]; butan-1-ol [PMID 29432896]; chloropicrin [PMID 26352163, 28476498]; crocidolite asbestos [PMID 29523930]; fulvestrant [PMID 31601247]; iron dichloride [PMID 35984750]; methyl methanesulfonate [PMID 23649840]; temozolomide [PMID 31758290]; valproic acid [PMID 28001369].